Pathway: N(7)-methylguanine-tRNA biosynthesis
Organism: Psychrobacter cryohalolentis (strain ATCC BAA-1226 / DSM 17306 / VKM B-2378 / K5)

Class: tRNA modification

Member: tRNA (guanine-N(7)-)-methyltransferase, gene trmB (Pcryo_2013), UniProt Q1Q963, EC 2.1.1.33
  guanosine(46) in tRNA + S-adenosyl-L-methionine = N(7)-methylguanosine(46) in tRNA + S-adenosyl-L-homocysteine [RHEA:42708]
  Evidence for the pathway: by sequence model
